Relations of Homo sapiens MIR199A1 in Comparative Toxicogenomics Database, through Pathway Commons

MIR199A1 is affected by sodium arsenite [PMID 31170415].